Pathway figure: CGAS-STING signaling pathway
Paper: Research progresses on FLASH radiotherapy and its application for the treatment of digestive system tumors. Siqian Zhang, et al. Discov Oncol. 2026 Dec;17(NA). PMC13129125, F1
Possible Homo sapiens genes, matched automatically to the figure's text: CGAS, TBK1, IRF3

Caption: Overview of the cGAS-STING signaling pathway. When cells are exposed to ionizing radiation, dsDNA is released into the cytoplasm and activates the cGAS-STING signaling pathway, which leads to the release of IFN-1 and different chemokines. Under pathological conditions, aberrant activation of the pathway can cause overexpression of IFN-1 and related inflammatory factors, which is relevant to the development of various diseases
